Cyclizine
Mus musculus, Comparative Toxicogenomics Database, MeSH D003501

Cyclizine results in increased expression of protein:
- Cd14, Icam1, Itgam, Nos2, Ptprc (PMID 37551787)
- Bad, Fas (PMID 38314619)

Cyclizine results in increased activity of protein:
- Casp3, Casp8, Casp9 (PMID 38314619)

Cyclizine results in increased secretion of protein:
- Il1b, Il6, Tnf (PMID 37551787)

Cyclizine results in increased phosphorylation of protein:
- Akt1, Rela (PMID 37551787)

Cyclizine results in decreased expression of protein:
- Bcl2 (PMID 38314619)

Effects on cell and tissue processes:
- acetyl-aspartyl-glutamyl-valyl-aspartyl-chloromethyl ketone inhibits the reaction [Cyclizine results in increased apoptotic process], in RAW 264.7 Cells, Macrophages (PMID 38314619)
- acetyl-isoleucyl-glutamyl-threonyl-aspartyl-aldehyde inhibits the reaction [Cyclizine results in increased apoptotic process], in RAW 264.7 Cells, Macrophages (PMID 38314619)
- Cyclizine results in increased apoptotic process, in RAW 264.7 Cells, Macrophages (PMID 38314619)
- Cyclizine results in decreased cellular metabolic process, in RAW 264.7 Cells, Macrophages (PMID 38314619)
- Cyclizine results in increased necrotic cell death, in RAW 264.7 Cells, Macrophages (PMID 38314619)
- Cyclizine affects nitric oxide metabolic process, in RAW 264.7 Cells (PMID 37551787)
- [Cyclizine affects nitric oxide metabolic process] which results in increased abundance of Nitric Oxide, in RAW 264.7 Cells (PMID 37551787)
- Cyclizine affects regulation of mitochondrial membrane potential, in RAW 264.7 Cells, Macrophages, Mitochondria (PMID 38314619)
- Cyclizine results in increased release of cytochrome c from mitochondria, in RAW 264.7 Cells, Macrophages, Mitochondria (PMID 38314619)
